Organism: Homo sapiens

Regulation collected from pathway and interaction resources:
BIRC6+RPS27A complex activates [this gene product] [SIGNOR; PMID 34199813]
BIRC6+UBA52 complex activates [this gene product] [SIGNOR; PMID 34199813]
BIRC6+UBB complex activates [this gene product] [SIGNOR; PMID 34199813]
BIRC6+UBC complex activates [this gene product] [SIGNOR; PMID 34199813]
RPS27A+UBE2A complex activates [this gene product] [SIGNOR; PMID 34199813]
RPS27A+UBE2B complex activates [this gene product] [SIGNOR; PMID 34199813]
RPS27A+UBE2C complex activates [this gene product] [SIGNOR; PMID 34199813]
RPS27A+UBE2D1 complex activates [this gene product] [SIGNOR; PMID 34199813]
RPS27A+UBE2D2 complex activates [this gene product] [SIGNOR; PMID 34199813]
RPS27A+UBE2D3 complex activates [this gene product] [SIGNOR; PMID 34199813]
RPS27A+UBE2D4 complex activates [this gene product] [SIGNOR; PMID 34199813]
RPS27A+UBE2E1 complex activates [this gene product] [SIGNOR; PMID 34199813]
RPS27A+UBE2E2 complex activates [this gene product] [SIGNOR; PMID 34199813]
RPS27A+UBE2E3 complex activates [this gene product] [SIGNOR; PMID 34199813]
RPS27A+UBE2G1 complex activates [this gene product] [SIGNOR; PMID 34199813]
RPS27A+UBE2G2 complex activates [this gene product] [SIGNOR; PMID 34199813]
RPS27A+UBE2H complex activates [this gene product] [SIGNOR; PMID 34199813]
RPS27A+UBE2I complex activates [this gene product] [SIGNOR; PMID 34199813]
RPS27A+UBE2J1 complex activates [this gene product] [SIGNOR; PMID 34199813]
RPS27A+UBE2J2 complex activates [this gene product] [SIGNOR; PMID 34199813]
RPS27A+UBE2K complex activates [this gene product] [SIGNOR; PMID 34199813]
RPS27A+UBE2L3 complex activates [this gene product] [SIGNOR; PMID 34199813]
RPS27A+UBE2L5 complex activates [this gene product] [SIGNOR; PMID 34199813]
RPS27A+UBE2L6 complex activates [this gene product] [SIGNOR; PMID 34199813]
RPS27A+UBE2M complex activates [this gene product] [SIGNOR; PMID 34199813]
RPS27A+UBE2N complex activates [this gene product] [SIGNOR; PMID 34199813]
RPS27A+UBE2NL complex activates [this gene product] [SIGNOR; PMID 34199813]
RPS27A+UBE2Q1 complex activates [this gene product] [SIGNOR; PMID 34199813]
RPS27A+UBE2Q2 complex activates [this gene product] [SIGNOR; PMID 34199813]
RPS27A+UBE2R2 complex activates [this gene product] [SIGNOR; PMID 34199813]
RPS27A+UBE2S complex activates [this gene product] [SIGNOR; PMID 34199813]
RPS27A+UBE2T complex activates [this gene product] [SIGNOR; PMID 34199813]
RPS27A+UBE2U complex activates [this gene product] [SIGNOR; PMID 34199813]
RPS27A+UBE2V1 complex activates [this gene product] [SIGNOR; PMID 34199813]
RPS27A+UBE2V2 complex activates [this gene product] [SIGNOR; PMID 34199813]
RPS27A+UBE2W complex activates [this gene product] [SIGNOR; PMID 34199813]
RPS27A+UBE2Z complex activates [this gene product] [SIGNOR; PMID 34199813]
UBA52+UBE2A complex activates [this gene product] [SIGNOR; PMID 34199813]
UBA52+UBE2B complex activates [this gene product] [SIGNOR; PMID 34199813]
UBA52+UBE2C complex activates [this gene product] [SIGNOR; PMID 34199813]
UBA52+UBE2D1 complex activates [this gene product] [SIGNOR; PMID 34199813]
UBA52+UBE2D2 complex activates [this gene product] [SIGNOR; PMID 34199813]
UBA52+UBE2D3 complex activates [this gene product] [SIGNOR; PMID 34199813]
UBA52+UBE2D4 complex activates [this gene product] [SIGNOR; PMID 34199813]
UBA52+UBE2E1 complex activates [this gene product] [SIGNOR; PMID 34199813]
UBA52+UBE2E2 complex activates [this gene product] [SIGNOR; PMID 34199813]
UBA52+UBE2E3 complex activates [this gene product] [SIGNOR; PMID 34199813]
UBA52+UBE2G1 complex activates [this gene product] [SIGNOR; PMID 34199813]
UBA52+UBE2G2 complex activates [this gene product] [SIGNOR; PMID 34199813]
UBA52+UBE2H complex activates [this gene product] [SIGNOR; PMID 34199813]
UBA52+UBE2I complex activates [this gene product] [SIGNOR; PMID 34199813]
UBA52+UBE2J1 complex activates [this gene product] [SIGNOR; PMID 34199813]
UBA52+UBE2J2 complex activates [this gene product] [SIGNOR; PMID 34199813]
UBA52+UBE2K complex activates [this gene product] [SIGNOR; PMID 34199813]
UBA52+UBE2L3 complex activates [this gene product] [SIGNOR; PMID 34199813]
UBA52+UBE2L5 complex activates [this gene product] [SIGNOR; PMID 34199813]
UBA52+UBE2L6 complex activates [this gene product] [SIGNOR; PMID 34199813]
UBA52+UBE2M complex activates [this gene product] [SIGNOR; PMID 34199813]
UBA52+UBE2N complex activates [this gene product] [SIGNOR; PMID 34199813]
UBA52+UBE2NL complex activates [this gene product] [SIGNOR; PMID 34199813]
UBA52+UBE2Q1 complex activates [this gene product] [SIGNOR; PMID 34199813]
UBA52+UBE2Q2 complex activates [this gene product] [SIGNOR; PMID 34199813]
UBA52+UBE2R2 complex activates [this gene product] [SIGNOR; PMID 34199813]
UBA52+UBE2S complex activates [this gene product] [SIGNOR; PMID 34199813]
UBA52+UBE2T complex activates [this gene product] [SIGNOR; PMID 34199813]
UBA52+UBE2U complex activates [this gene product] [SIGNOR; PMID 34199813]
UBA52+UBE2V1 complex activates [this gene product] [SIGNOR; PMID 34199813]
UBA52+UBE2V2 complex activates [this gene product] [SIGNOR; PMID 34199813]
UBA52+UBE2W complex activates [this gene product] [SIGNOR; PMID 34199813]
UBA52+UBE2Z complex activates [this gene product] [SIGNOR; PMID 34199813]
UBB+UBE2A complex activates [this gene product] [SIGNOR; PMID 34199813]
UBB+UBE2B complex activates [this gene product] [SIGNOR; PMID 34199813]
UBB+UBE2C complex activates [this gene product] [SIGNOR; PMID 34199813]
UBB+UBE2D1 complex activates [this gene product] [SIGNOR; PMID 34199813]
UBB+UBE2D2 complex activates [this gene product] [SIGNOR; PMID 34199813]
UBB+UBE2D3 complex activates [this gene product] [SIGNOR; PMID 34199813]
UBB+UBE2D4 complex activates [this gene product] [SIGNOR; PMID 34199813]
UBB+UBE2E1 complex activates [this gene product] [SIGNOR; PMID 34199813]
UBB+UBE2E2 complex activates [this gene product] [SIGNOR; PMID 34199813]
UBB+UBE2E3 complex activates [this gene product] [SIGNOR; PMID 34199813]
UBB+UBE2G1 complex activates [this gene product] [SIGNOR; PMID 34199813]
UBB+UBE2G2 complex activates [this gene product] [SIGNOR; PMID 34199813]
UBB+UBE2H complex activates [this gene product] [SIGNOR; PMID 34199813]
UBB+UBE2I complex activates [this gene product] [SIGNOR; PMID 34199813]
UBB+UBE2J1 complex activates [this gene product] [SIGNOR; PMID 34199813]
UBB+UBE2J2 complex activates [this gene product] [SIGNOR; PMID 34199813]
UBB+UBE2K complex activates [this gene product] [SIGNOR; PMID 34199813]
UBB+UBE2L3 complex activates [this gene product] [SIGNOR; PMID 34199813]
UBB+UBE2L5 complex activates [this gene product] [SIGNOR; PMID 34199813]
UBB+UBE2L6 complex activates [this gene product] [SIGNOR; PMID 34199813]
UBB+UBE2M complex activates [this gene product] [SIGNOR; PMID 34199813]
UBB+UBE2N complex activates [this gene product] [SIGNOR; PMID 34199813]
UBB+UBE2NL complex activates [this gene product] [SIGNOR; PMID 34199813]
UBB+UBE2Q1 complex activates [this gene product] [SIGNOR; PMID 34199813]
UBB+UBE2Q2 complex activates [this gene product] [SIGNOR; PMID 34199813]
UBB+UBE2R2 complex activates [this gene product] [SIGNOR; PMID 34199813]
UBB+UBE2S complex activates [this gene product] [SIGNOR; PMID 34199813]
UBB+UBE2T complex activates [this gene product] [SIGNOR; PMID 34199813]
UBB+UBE2U complex activates [this gene product] [SIGNOR; PMID 34199813]
UBB+UBE2V1 complex activates [this gene product] [SIGNOR; PMID 34199813]
UBB+UBE2V2 complex activates [this gene product] [SIGNOR; PMID 34199813]
UBB+UBE2W complex activates [this gene product] [SIGNOR; PMID 34199813]
UBB+UBE2Z complex activates [this gene product] [SIGNOR; PMID 34199813]
UBC+UBE2A complex activates [this gene product] [SIGNOR; PMID 34199813]
UBC+UBE2B complex activates [this gene product] [SIGNOR; PMID 34199813]
UBC+UBE2C complex activates [this gene product] [SIGNOR; PMID 34199813]
UBC+UBE2D1 complex activates [this gene product] [SIGNOR; PMID 34199813]
UBC+UBE2D2 complex activates [this gene product] [SIGNOR; PMID 34199813]
UBC+UBE2D3 complex activates [this gene product] [SIGNOR; PMID 34199813]
UBC+UBE2D4 complex activates [this gene product] [SIGNOR; PMID 34199813]
UBC+UBE2E1 complex activates [this gene product] [SIGNOR; PMID 34199813]
UBC+UBE2E2 complex activates [this gene product] [SIGNOR; PMID 34199813]
UBC+UBE2E3 complex activates [this gene product] [SIGNOR; PMID 34199813]
UBC+UBE2G1 complex activates [this gene product] [SIGNOR; PMID 34199813]
UBC+UBE2G2 complex activates [this gene product] [SIGNOR; PMID 34199813]
UBC+UBE2H complex activates [this gene product] [SIGNOR; PMID 34199813]
UBC+UBE2I complex activates [this gene product] [SIGNOR; PMID 34199813]
UBC+UBE2J1 complex activates [this gene product] [SIGNOR; PMID 34199813]
UBC+UBE2J2 complex activates [this gene product] [SIGNOR; PMID 34199813]
UBC+UBE2K complex activates [this gene product] [SIGNOR; PMID 34199813]
UBC+UBE2L3 complex activates [this gene product] [SIGNOR; PMID 34199813]
UBC+UBE2L5 complex activates [this gene product] [SIGNOR; PMID 34199813]
UBC+UBE2L6 complex activates [this gene product] [SIGNOR; PMID 34199813]
UBC+UBE2M complex activates [this gene product] [SIGNOR; PMID 34199813]
UBC+UBE2N complex activates [this gene product] [SIGNOR; PMID 34199813]
UBC+UBE2NL complex activates [this gene product] [SIGNOR; PMID 34199813]
UBC+UBE2Q1 complex activates [this gene product] [SIGNOR; PMID 34199813]
UBC+UBE2Q2 complex activates [this gene product] [SIGNOR; PMID 34199813]
UBC+UBE2R2 complex activates [this gene product] [SIGNOR; PMID 34199813]
UBC+UBE2S complex activates [this gene product] [SIGNOR; PMID 34199813]
UBC+UBE2T complex activates [this gene product] [SIGNOR; PMID 34199813]
UBC+UBE2U complex activates [this gene product] [SIGNOR; PMID 34199813]
UBC+UBE2V1 complex activates [this gene product] [SIGNOR; PMID 34199813]
UBC+UBE2V2 complex activates [this gene product] [SIGNOR; PMID 34199813]
UBC+UBE2W complex activates [this gene product] [SIGNOR; PMID 34199813]
UBC+UBE2Z complex activates [this gene product] [SIGNOR; PMID 34199813]
GATA3 (Trans-acting T-cell-specific transcription factor GATA-3) induces transcription of [this gene product] [HTRI, HTRIdb, DoRothEA confidence D; PMID 19559773]
microRNAs without a cited paper, each targets the mRNA of [this gene product]: hsa-miR-23a-3p [miR2Disease]
Binding partners, no direction known: BMI1 [HINT, HPRD, HuRI, InnateDB, IntAct, Lit-BM-17, SPIKE; PMID 15386022, 16359901, 19451220, 20601937, 22897849, 33961781, 34133714, 34316702, 9858531, 9199346, 24457600, 25416956, 22493164, 32296183, 16751658, 19636380, 22325352, 27705803, 16189514]; CBX4 [HINT, HPRD, Lit-BM-17, SPIKE; PMID 22078878, 26496610, 9199346, 9858531, 27705803, 16189514]; CBX6 [HINT, IntAct; PMID 21282530, 33961781]; CBX7 [HINT, HPRD, IntAct; PMID 14647293, 21282530, 33961781]; CBX8 [HINT, HPRD, HuRI, IntAct, Lit-BM-17; PMID 10825164, 21282530, 26496610, 25416956, 32296183, 27705803]; ELAC2 [HPRD, SPIKE; PMID 9199346, 16189514]; PCGF1 [HINT, IntAct, Lit-BM-17; PMID 16943429, 33961781, 22493164, 22325352, 26687479, 27505670, 27705803]; PCGF2 [HINT, HuRI, IntAct, Lit-BM-17; PMID 19636380, 33961781, 22493164, 32296183, 17936708, 20601937, 22325352, 27705803]; PCGF3 [HuRI, IntAct, Lit-BM-17; PMID 22493164, 22325352, 27705803]; PCGF5 [HINT, HuRI, IntAct, Lit-BM-17; PMID 33961781, 22493164, 32296183, 26186194, 27705803]; PCGF6 [HINT, HuRI, IntAct, Lit-BM-17; PMID 12167161, 33961781, 22493164, 22325352, 27705803]; RB1 [HPRD, SPIKE; PMID 11583618, 16189514]; [this gene product] [HINT, HPRD, Lit-BM-17, NetPath; PMID 19956605, 9858531, 14999091]; RNF2 [HINT, HPRD, InnateDB, IntAct; PMID 15386022, 16359901, 16943429, 21596310, 26496610, 35271311, 12183370, 24457600]; RYBP [HINT, HPRD, HuRI, IntAct, Lit-BM-17, SPIKE; PMID 10369680, 16943429, 17070805, 30217970, 33961781, 34133714, 34316702, 35271311, 16189514, 25416956, 32296183, 22325352, 26186194, 27705803]; UBE2D1 [HINT, HuRI, IntAct, Lit-BM-17, SPIKE; PMID 19956605, 19549727, 32296183]; UBE2D2 [HINT, HuRI, IntAct, SPIKE; PMID 29643511, 19549727, 32296183]; UBE2D3 [HINT, SPIKE; PMID 33589814, 36949045, 19549727]; UBE2D4 [HuRI, IntAct, SPIKE; PMID 19549727, 32296183]; UBE2K [HuRI, IntAct; PMID 32296183, 32814053]; USP7 [HINT, IntAct; PMID 20601937, 20800574, 26496610]; YAF2 [HINT, HuRI, IntAct; PMID 33961781, 21516116, 25416956]

Intercellular roles and location: intracellular
NetPath pathways: Notch

Target: RING1
Identifier: Q06587
Protein name: E3 ubiquitin-protein ligase RING1